Automatic matches of the figure's words to Homo sapiens gene names (unchecked): FCN2, MBL2, CA5A

Caption: Rheumatic fever (RF) and its most severe sequel chronic rheumatic heart disease (RHD) are chronic inflammations that follow oropharynx infection by Streptococcus pyogenes, whose cell wall presents several PAMPs, including M protein, lipoteichoic acid, and N-acetil-β-d-glucosamine. M protein shares structural homology with heart proteins such as myosin and tropomyosin, leading to the formation of cross-reactive auto-antibodies. MBL and Ficolin-2 bind N-acetyl-β-d-glucosamine and lipoteichoic acid, respectively, inducing complement activation and phagocytosis. Although conferring protection against the initial infection, MBL may deposit on the altered valves, eliciting inflammation, and complement tissue damage in the chronic stage of the disease. The functional importance of the proteins may vary during infection and disease establishment, with MBL2 and FCN2 polymorphisms leading to high MBL and low Ficolin-2 levels, respectively, being associated with increased susceptibility to RHD.
Paper: The Lectin Pathway of Complement and Rheumatic Heart Disease. Marcia Holsbach Beltrame, et al. Front Pediatr. 2014;2:148. PMC4300866, Figure 5
Pathway figure: The Lectin Pathway of Complement and Rheumatic Heart Disease
